Organism: Arabidopsis thaliana
Source: AGRIS AtRegNet

Activated targets (1):
- CESA4 (AT5G44030), cellulose synthase A4: direct, Kim et al.

Regulon: AGL85 regulon
Regulator gene: AT1G54760, AGAMOUS-like 85
